RNF149: pathway-derived functional interactions
Reactome functional interaction network. Organism: Homo sapiens.

RNF149 is acted on by [expression control] TAF1.